Reaction: a beta-D-glucuronoside (MNXM10548) + UDP (MNXM1102128) = UDP-alpha-D-glucuronate (MNXM1104890) + ROH (MNXM162349)
Not balanced or not checked.
Compounds:
- a beta-D-glucuronoside (MNXM10548; chebi:83411), C6H8O7*, charge -1, SMILES [*]O[C@@H]1O[C@H](C(=O)[O-])[C@@H](O)[C@H](O)[C@H]1O
- UDP (MNXM1102128; chebi:58223), C9H11N2O12P2, charge -3, SMILES O=C1C=CN([C@@H]2O[C@H](COP(=O)([O-])OP(=O)([O-])[O-])[C@@H](O)[C@H]2O)C(=O)N1
- UDP-alpha-D-glucuronate (MNXM1104890; chebi:58052), C15H19N2O18P2, charge -3, SMILES O=C1C=CN([C@@H]2O[C@H](COP(=O)([O-])OP(=O)([O-])O[C@H]3O[C@H](C(=O)[O-])[C@@H](O)[C@H](O)[C@H]3O)[C@@H](O)[C@H]2O)C(=O)N1
- ROH (MNXM162349; keggC:C01335), H4O*, charge 0, SMILES [H]O[*]([H])([H])[H]

The same reaction in each source database:
- KEGG: UDP-glucuronate + ROH <=> UDP + beta-D-Glucuronoside
- ModelSEED: UDPglucuronate + ROH = UDP + Glucuronide

Names: UDPglucuronate beta-D-glucuronosyltransferase (acceptor-unspecific); R01383; glucuronosyltransferase
EC numbers: 2.4.1.17 (glucuronosyltransferase)
Source identifiers: KEGG R01383, ModelSEED rxn14014
MetaNetX MNXR106962
